(3Z)-Phytochromobilin (cpd03509) in ModelSEED biochemistry

formula C33H34N4O6, charge -2, mass 582.0; SMILES C=CC1=C(C)/C(=C/C2=N/C(=C\c3[nH]c(/C=C4\NC(=O)[C@H](C)\C4=C\C)c(C)c3CCC(=O)[O-])C(CCC(=O)[O-])=C2C)NC1=O; InChIKey DKMLMZVDTGOEGU-AIKFXVFZSA-L

Synonyms: 3-(2-[(Z)-{3-(2-carboxylatoethyl)-5-[(Z)-(4-ethenyl-3-methyl-5-oxo-1,5-dihydro-2H-pyrrol-2-ylidene)methyl]-4-methyl-2H-pyrrol-2-ylidene}methyl]-5-{(Z)-[(3Z,4R)-3-ethylidene-4-methyl-5-oxopyrrolidin-2-ylidene]methyl}-4-methyl-1H-pyrrol-3-yl)propanoate

KEGG C05913; MetaCyc 3Z-PHYTOCHROMOBILIN; ChEBI 57439

Formed in:
- (3Z)-Phycocyanobilin + A <=> 2 H+ + (3Z)-Phytochromobilin + AH2 (rxn06839)
Consumed in:
- (3Z)-Phytochromobilin + Oxidizedferredoxin <=> 2 H+ + Biliverdin + Reducedferredoxin (rxn06451, EC 1.3.7.4)
- (3Z)-Phytochromobilin + 2 Oxidizedferredoxin <=> 2 H+ + Biliverdin + 2 Reducedferredoxin (rxn11991, EC 1.3.7.4)
- (3Z)-Phytochromobilin + Oxidized-ferredoxins <=> 2 H+ + Biliverdin + Reduced-ferredoxins (rxn17229, EC 1.3.7.4)
- (3Z)-Phytochromobilin + OX-FERREDOXIN <=> Biliverdin + Reduced-ferredoxins (rxn30565, EC 1.3.7.4-)
- (3Z)-Phytochromobilin + 2 Oxidized-ferredoxins <=> 2 H+ + Biliverdin + 2 Reduced-ferredoxins (rxn46210, EC 1.3.7.4)
- (3Z)-Phytochromobilin <=> (3E)-phytochromobilin (rxn47629)
- (3Z)-Phytochromobilin + 2 oxidized [2Fe-2S]-[ferredoxin] <=> 2 H+ + Biliverdin + 2 reduced [2Fe-2S]-[ferredoxin] (rxn49059)